RHEA:12484: 5'-nucleotidase (part 1 of 2)

Enzyme classification: EC 3.1.3.5, 5'-nucleotidase
Equation: a ribonucleoside 5'-phosphate + H2O = a ribonucleoside + phosphate
Left side:
- a ribonucleoside 5'-phosphate [nucleoside 5'-monophosphate(2−)]: CHEBI:58043; formula C5H8O7PR, charge -2; SMILES [1*][C@@H]1O[C@H](COP(=O)([O-])[O-])[C@@H](O)[C@H]1O
- H2O [water]: CHEBI:15377; formula H2O, charge 0; SMILES O
Right side:
- a ribonucleoside [ribonucleoside]: CHEBI:18254; formula C5H9O4R, charge 0; SMILES *[C@@H]1O[C@H](CO)[C@@H](O)[C@H]1O
- phosphate [hydrogenphosphate]: CHEBI:43474; formula HO4P, charge -2; SMILES O=P([O-])([O-])O
Reaction SMILES (left to right): [1*][C@@H]1O[C@H](COP(=O)([O-])[O-])[C@@H](O)[C@H]1O.[H]O[H]>>*[C@@H]1O[C@H](CO)[C@@H](O)[C@H]1O.O=P([O-])([O-])O
Status: approved, chemically balanced.
Gene Ontology function: GO:0008253 5'-nucleotidase activity
Cross-references: EcoCyc 5-NUCLEOTID-RXN; MetaCyc 5-NUCLEOTID-RXN; KEGG R07297
Specific form of: a nucleoside 5'-phosphate + H2O = a nucleoside + phosphate (RHEA:22140)
General form of 5 reaction(s):
- GMP + H2O = guanosine + phosphate (RHEA:27714)
- IMP + H2O = inosine + phosphate (RHEA:27718)
- UMP + H2O = uridine + phosphate (RHEA:29359)
- AMP + H2O = adenosine + phosphate (RHEA:29375)
- beta-nicotinamide D-ribonucleotide + H2O = beta-nicotinamide D-riboside + phosphate (RHEA:30815)

Enzymes curated in Swiss-Prot (571 proteins, 527 organisms):
- Bacillus subtilis (strain 168): yutF, 5'-nucleotidase YutF (O32125; experimental; PMID:27907199); yfkN, Trifunctional nucleotide phosphoesterase protein YfkN (O34313; experimental; PMID:14688230); suhB, Inositol-1-monophosphatase (Q45499; experimental; PMID:27784292)
- Bos taurus (Bovine): ACP3, Prostatic acid phosphatase (A6H730; by similarity); NT5C2, Cytosolic purine 5'-nucleotidase (O46411; physiological direction left-to-right; experimental; PMID:8031149, PMID:9371705); NT5E, 5'-nucleotidase (Q05927; experimental; PMID:10825541, PMID:8340354)
- Drosophila melanogaster (Fruit fly): cN-IIIB, 7-methylguanosine phosphate-specific 5'-nucleotidase (Q9W197; experimental; PMID:23223233, PMID:24603684)
- Escherichia coli (strain K12): ushA, Protein UshA (P07024); surE, 5'/3'-nucleotidase SurE (P0A840; experimental; PMID:15489502); yjjG, Pyrimidine 5'-nucleotidase YjjG (P0A8Y1; experimental; PMID:15489502); nagD, Ribonucleotide monophosphatase NagD (P0AF24; experimental; PMID:16430214); yrfG, GMP/IMP nucleotidase YrfG (P64636)
- Gallus gallus (Chicken): NT5C3A, Cytosolic 5'-nucleotidase 3A (Q5ZID6; by similarity); NT5C2, Cytosolic purine 5'-nucleotidase (Q5ZIZ4; physiological direction left-to-right; experimental; PMID:6060459); NT5C3B, 7-methylguanosine phosphate-specific 5'-nucleotidase (Q5ZKF6; by similarity)
- Gloydius blomhoffii blomhoffii (Japanese mamushi) (Agkistrodon blomhoffii blomhoffii): Snake venom 5'-nucleotidase (P0DJJ5; experimental; PMID:18384831)
- Homo sapiens (Human): ACP3, Prostatic acid phosphatase (P15309; by similarity); NT5E, 5'-nucleotidase (P21589; experimental; PMID:21933152, PMID:22997138, PMID:23142347, PMID:24887587, PMID:34403084); NT5C2, Cytosolic purine 5'-nucleotidase (P49902; physiological direction left-to-right; experimental; PMID:10092873, PMID:12907246, PMID:1659319, PMID:17405878, PMID:9371705); NT5C3B, 7-methylguanosine phosphate-specific 5'-nucleotidase (Q969T7; experimental; PMID:23223233); NT5C1B, Cytosolic 5'-nucleotidase 1B (Q96P26; by similarity); NT5C1A, Cytosolic 5'-nucleotidase 1A (Q9BXI3; experimental; PMID:11133996, PMID:34814800, PMID:7599155, PMID:8967393); NT5C3A, Cytosolic 5'-nucleotidase 3A (Q9H0P0; experimental; PMID:15968458)
- Macrovipera lebetinus (Levantine viper) (Vipera lebetina): Snake venom 5'-nucleotidase (W8EFS0; experimental; PMID:25434533)
- Mus musculus (Mouse): Nt5c1a, Cytosolic 5'-nucleotidase 1A (A3KFX0; by similarity); Nt5c3b, 7-methylguanosine phosphate-specific 5'-nucleotidase (Q3UFY7; by similarity); Nt5c2, Cytosolic purine 5'-nucleotidase (Q3V1L4; physiological direction left-to-right; by similarity); Nt5e, 5'-nucleotidase (Q61503; experimental; PMID:8224905); Acp3, Prostatic acid phosphatase (Q8CE08; experimental; PMID:18940592); Nt5c1b, Cytosolic 5'-nucleotidase 1B (Q91YE9; experimental; PMID:11690631); Nt5c3a, Cytosolic 5'-nucleotidase 3A (Q9D020; experimental; PMID:16672222)
- Pyrobaculum aerophilum (strain ATCC 51768 / DSM 7523 / JCM 9630 / CIP 104966 / NBRC 100827 / IM2): surE2, 5'-nucleotidase SurE 2 (Q8ZSY4; by sequence model); surE1, 5'-nucleotidase SurE 1 (Q8ZU79; experimental; PMID:12595266)
- Rattus norvegicus (Rat): Nt5c2, Cytosolic purine 5'-nucleotidase (D3ZMY7; physiological direction left-to-right; experimental; PMID:6260203); Acp3, Prostatic acid phosphatase (P20646; by similarity); Nt5e, 5'-nucleotidase (P21588; experimental; PMID:1770988); Nt5c3b, 7-methylguanosine phosphate-specific 5'-nucleotidase (Q6AYP7; by similarity)
- Streptococcus pneumoniae (strain ATCC BAA-255 / R6): pynA, Pyrimidine 5'-nucleotidase PynA (Q8DPQ3; experimental; PMID:31437335)
- Acaryochloris marina (strain MBIC 11017): surE, 5'-nucleotidase SurE (B0C6V3; by sequence model)
- Acidovorax ebreus (strain TPSY) (Diaphorobacter sp. (strain TPSY)): surE, 5'-nucleotidase SurE (B9MFW6; by sequence model)
- Acinetobacter baumannii (strain AB0057): surE, 5'-nucleotidase SurE (B7I4K2; by sequence model)
- Acinetobacter baumannii (strain AB307-0294): surE, 5'-nucleotidase SurE (B7GZ27; by sequence model)
- Acinetobacter baumannii (strain ACICU): surE, 5'-nucleotidase SurE (B2HVM9; by sequence model)
- Acinetobacter baumannii (strain ATCC 17978 / DSM 105126 / CIP 53.77 / LMG 1025 / NCDC KC755 / 5377): surE, 5'-nucleotidase SurE (A3M7F7; by sequence model)
- Acinetobacter baumannii (strain AYE): surE, 5'-nucleotidase SurE (B0VBZ1; by sequence model)
- Acinetobacter baumannii (strain SDF): surE, 5'-nucleotidase SurE (B0VUE2; by sequence model)
- Acinetobacter baylyi (strain ATCC 33305 / BD413 / ADP1): surE, 5'-nucleotidase SurE (Q6FCV6; by sequence model)
- Actinobacillus pleuropneumoniae serotype 3 (strain JL03): surE, 5'-nucleotidase SurE (B0BTK8; by sequence model)
- Actinobacillus pleuropneumoniae serotype 5b (strain L20): surE, 5'-nucleotidase SurE (A3N3M1; by sequence model)
- Actinobacillus pleuropneumoniae serotype 7 (strain AP76): surE, 5'-nucleotidase SurE (B3H2Z8; by sequence model)
- Actinobacillus succinogenes (strain ATCC 55618 / DSM 22257 / CCUG 43843 / 130Z): surE, 5'-nucleotidase SurE (A6VLU0; by sequence model)
- Aeromonas hydrophila subsp. hydrophila (strain ATCC 7966 / DSM 30187 / BCRC 13018 / CCUG 14551 / JCM 1027 / KCTC 2358 / NCIMB 9240 / NCTC 8049): surE, 5'-nucleotidase SurE (A0KGH8; by sequence model)
- Aeromonas salmonicida (strain A449): surE, 5'-nucleotidase SurE (A4SRB6; by sequence model)
- Aeropyrum pernix (strain ATCC 700893 / DSM 11879 / JCM 9820 / NBRC 100138 / K1): surE, 5'-nucleotidase SurE (Q9YDW8; by sequence model)
- Afipia carboxidovorans (strain ATCC 49405 / DSM 1227 / KCTC 32145 / OM5) (Oligotropha carboxidovorans): surE, 5'-nucleotidase SurE (B6JFP2; by sequence model)
- Agrobacterium fabrum (strain C58 / ATCC 33970) (Agrobacterium tumefaciens (strain C58)): surE, 5'-nucleotidase SurE (Q8UEQ3; by sequence model)
- Albidiferax ferrireducens (strain ATCC BAA-621 / DSM 15236 / T118) (Rhodoferax ferrireducens): surE, 5'-nucleotidase SurE (Q21UQ9; by sequence model)
- Aliarcobacter butzleri (strain RM4018) (Arcobacter butzleri): surE, 5'-nucleotidase SurE (A8EX03; by sequence model)
- Aliivibrio fischeri (strain ATCC 700601 / ES114) (Vibrio fischeri): surE, 5'-nucleotidase SurE (Q5E331; by sequence model)
- Alkalilimnicola ehrlichii (strain ATCC BAA-1101 / DSM 17681 / MLHE-1): surE, 5'-nucleotidase SurE (Q0A7L4; by sequence model)
- Alkaliphilus metalliredigens (strain QYMF): surE, 5'-nucleotidase SurE (A6TRH0; by sequence model)
- Anaeromyxobacter dehalogenans (strain 2CP-C): surE, 5'-nucleotidase SurE (Q2INZ4; by sequence model)
- Anaeromyxobacter dehalogenans (strain ATCC BAA-258 / DSM 21875 / 2CP-1): surE, 5'-nucleotidase SurE (B8JDR1; by sequence model)
- Anaeromyxobacter sp. (strain Fw109-5): surE, 5'-nucleotidase SurE (A7H8F6; by sequence model)
- Anaeromyxobacter sp. (strain K): surE, 5'-nucleotidase SurE (B4UE89; by sequence model)
- Anaplasma marginale (strain Florida): surE, 5'-nucleotidase SurE (B9KI89; by sequence model)
- Anaplasma marginale (strain St. Maries): surE, 5'-nucleotidase SurE (Q5PB34; by sequence model)
- Aquifex aeolicus (strain VF5): surE, 5'-nucleotidase SurE (O67004; by sequence model)
- Archaeoglobus fulgidus (strain ATCC 49558 / DSM 4304 / JCM 9628 / NBRC 100126 / VC-16): surE, 5'-nucleotidase SurE (O29320; by sequence model)
- Aromatoleum aromaticum (strain DSM 19018 / LMG 30748 / EbN1) (Azoarcus sp. (strain EbN1)): surE, 5'-nucleotidase SurE (Q5P832; by sequence model)
- Azoarcus olearius: surE, 5'-nucleotidase SurE (A1K4E9; by sequence model)
- Azorhizobium caulinodans (strain ATCC 43989 / DSM 5975 / JCM 20966 / LMG 6465 / NBRC 14845 / NCIMB 13405 / ORS 571): surE, 5'-nucleotidase SurE (A8I066; by sequence model)
- Azotobacter vinelandii (strain DJ / ATCC BAA-1303): surE, 5'-nucleotidase SurE (C1DSR8; by sequence model)
- Bacteroides fragilis (strain ATCC 25285 / DSM 2151 / CCUG 4856 / JCM 11019 / LMG 10263 / NCTC 9343 / Onslow / VPI 2553 / EN-2): surE, 5'-nucleotidase SurE (Q5LHD7; by sequence model)
- Bacteroides fragilis (strain YCH46): surE, 5'-nucleotidase SurE (Q64YA5; by sequence model)
- Bacteroides thetaiotaomicron (strain ATCC 29148 / DSM 2079 / JCM 5827 / CCUG 10774 / NCTC 10582 / VPI-5482 / E50): surE, 5'-nucleotidase SurE (Q8A0L8; by sequence model)
- Beijerinckia indica subsp. indica (strain ATCC 9039 / DSM 1715 / NCIMB 8712): surE, 5'-nucleotidase SurE (B2IJG0; by sequence model)
- Bordetella avium (strain 197N): surE, 5'-nucleotidase SurE (Q2L006; by sequence model)
- Bordetella bronchiseptica (strain ATCC BAA-588 / NCTC 13252 / RB50) (Alcaligenes bronchisepticus): surE, 5'-nucleotidase SurE (Q7WI36; by sequence model)
- Bordetella parapertussis (strain 12822 / ATCC BAA-587 / NCTC 13253): surE, 5'-nucleotidase SurE (Q7W670; by sequence model)
- Bordetella pertussis (strain Tohama I / ATCC BAA-589 / NCTC 13251): surE, 5'-nucleotidase SurE (Q7VXN2; by sequence model)
- Bordetella petrii (strain ATCC BAA-461 / DSM 12804 / CCUG 43448 / CIP 107267 / Se-1111R): surE, 5'-nucleotidase SurE (A9IP06; by sequence model)
- Bradyrhizobium diazoefficiens (strain JCM 10833 / BCRC 13528 / IAM 13628 / NBRC 14792 / USDA 110): surE, 5'-nucleotidase SurE (Q89L02; by sequence model)
- Bradyrhizobium sp. (strain BTAi1 / ATCC BAA-1182): surE, 5'-nucleotidase SurE (A5EJV7; by sequence model)
- Bradyrhizobium sp. (strain ORS 278): surE, 5'-nucleotidase SurE (A4YV68; by sequence model)
- Brevibacillus brevis (strain 47 / JCM 6285 / NBRC 100599): surE, 5'-nucleotidase SurE (C0ZGV3; by sequence model)
- Brucella abortus (strain 2308): surE, 5'-nucleotidase SurE (Q2YNM5; by sequence model)
- Brucella abortus (strain S19): surE, 5'-nucleotidase SurE (B2S5B9; by sequence model)
- Brucella abortus biovar 1 (strain 9-941): surE, 5'-nucleotidase SurE (Q57DM1; by sequence model)
- Brucella anthropi (strain ATCC 49188 / DSM 6882 / CCUG 24695 / JCM 21032 / LMG 3331 / NBRC 15819 / NCTC 12168 / Alc 37) (Ochrobactrum anthropi): surE, 5'-nucleotidase SurE (A6X1F1; by sequence model)
- Brucella canis (strain ATCC 23365 / NCTC 10854 / RM-666): surE, 5'-nucleotidase SurE (A9MAQ9; by sequence model)
- Brucella melitensis biotype 1 (strain ATCC 23456 / CCUG 17765 / NCTC 10094 / 16M): surE, 5'-nucleotidase SurE (P66879; by sequence model)
- Brucella melitensis biotype 2 (strain ATCC 23457): surE, 5'-nucleotidase SurE (C0RIL9; by sequence model)
- Brucella ovis (strain ATCC 25840 / 63/290 / NCTC 10512): surE, 5'-nucleotidase SurE (A5VQ63; by sequence model)
- Brucella suis (strain ATCC 23445 / NCTC 10510): surE, 5'-nucleotidase SurE (B0CLL1; by sequence model)
- Brucella suis biovar 1 (strain 1330): surE, 5'-nucleotidase SurE (P66880; by sequence model)
- Burkholderia lata (strain ATCC 17760 / DSM 23089 / LMG 22485 / NCIMB 9086 / R18194 / 383): surE1, 5'-nucleotidase SurE 1 (Q390V3; by sequence model); surE2, 5'-nucleotidase SurE 2 (Q39FP8; by sequence model)
- Burkholderia mallei (strain ATCC 23344): surE, 5'-nucleotidase SurE (Q62JV2; by sequence model)
- Burkholderia mallei (strain NCTC 10229): surE, 5'-nucleotidase SurE (A2S290; by sequence model)
- Burkholderia mallei (strain NCTC 10247): surE, 5'-nucleotidase SurE (A3MK87; by sequence model)
- Burkholderia mallei (strain SAVP1): surE, 5'-nucleotidase SurE (A1V4L3; by sequence model)
- Burkholderia pseudomallei (strain 1106a): surE, 5'-nucleotidase SurE (A3NVY2; by sequence model)
- Burkholderia pseudomallei (strain 1710b): surE, 5'-nucleotidase SurE (Q3JRP0; by sequence model)
- Burkholderia pseudomallei (strain 668): surE, 5'-nucleotidase SurE (A3NA65; by sequence model)
- Burkholderia pseudomallei (strain K96243): surE, 5'-nucleotidase SurE (Q63UU4; by sequence model)
- Burkholderia thailandensis (strain ATCC 700388 / DSM 13276 / CCUG 48851 / CIP 106301 / E264): surE, 5'-nucleotidase SurE (Q2SWF5; by sequence model)
- Burkholderia vietnamiensis (strain G4 / LMG 22486) (Burkholderia cepacia (strain R1808)): surE, 5'-nucleotidase SurE (A4JEQ1; by sequence model)
- Caenorhabditis elegans: F25B5.3, Putative cytosolic 5'-nucleotidase 3 (Q09315; by similarity)
- Caldanaerobacter subterraneus subsp. tengcongensis (strain DSM 15242 / JCM 11007 / NBRC 100824 / MB4) (Thermoanaerobacter tengcongensis): surE, 5'-nucleotidase SurE (Q8RA90; by sequence model)
- Caldivirga maquilingensis (strain ATCC 700844 / DSM 13496 / JCM 10307 / IC-167): surE, 5'-nucleotidase SurE (A8MBQ3; by sequence model)
- Campylobacter concisus (strain 13826): surE, 5'-nucleotidase SurE (A7ZCD9; by sequence model)
- Campylobacter curvus (strain 525.92): surE, 5'-nucleotidase SurE (A7H0A1; by sequence model)
- Campylobacter fetus subsp. fetus (strain 82-40): surE, 5'-nucleotidase SurE (A0RMU4; by sequence model)
- Campylobacter hominis (strain ATCC BAA-381 / DSM 21671 / CCUG 45161 / LMG 19568 / NCTC 13146 / CH001A): surE, 5'-nucleotidase SurE (A7I2X3; by sequence model)
- Campylobacter jejuni (strain RM1221): surE, 5'-nucleotidase SurE (Q5HWH7; by sequence model)
- Campylobacter jejuni subsp. doylei (strain ATCC BAA-1458 / RM4099 / 269.97): surE, 5'-nucleotidase SurE (A7H578; by sequence model)
- Campylobacter jejuni subsp. jejuni serotype O:2 (strain ATCC 700819 / NCTC 11168): surE, 5'-nucleotidase SurE (Q9PIK6; by sequence model)
- Campylobacter jejuni subsp. jejuni serotype O:23/36 (strain 81-176): surE, 5'-nucleotidase SurE (A1VY14; by sequence model)
- Campylobacter jejuni subsp. jejuni serotype O:6 (strain 81116 / NCTC 11828): surE, 5'-nucleotidase SurE (A8FK82; by sequence model)
- Campylobacter lari (strain RM2100 / D67 / ATCC BAA-1060): surE, 5'-nucleotidase SurE (B9KDQ8; by sequence model)
- Carboxydothermus hydrogenoformans (strain ATCC BAA-161 / DSM 6008 / Z-2901): surE, 5'-nucleotidase SurE (Q3ADI0; by sequence model)
- Caulobacter sp. (strain K31): surE, 5'-nucleotidase SurE (B0T1Q2; by sequence model)
- Caulobacter vibrioides (strain ATCC 19089 / CIP 103742 / CB 15) (Caulobacter crescentus): surE, 5'-nucleotidase SurE (Q9A6T5; by sequence model)
- Caulobacter vibrioides (strain NA1000 / CB15N) (Caulobacter crescentus): surE, 5'-nucleotidase SurE (B8GX52; by sequence model)
- Cereibacter sphaeroides (strain ATCC 17023 / DSM 158 / JCM 6121 / CCUG 31486 / LMG 2827 / NBRC 12203 / NCIMB 8253 / ATH 2.4.1.) (Rhodobacter sphaeroides): surE, 5'-nucleotidase SurE (Q3J3D0; by sequence model)
- Cereibacter sphaeroides (strain ATCC 17025 / ATH 2.4.3) (Rhodobacter sphaeroides): surE, 5'-nucleotidase SurE (A4WU04; by sequence model)
- Cereibacter sphaeroides (strain ATCC 17029 / ATH 2.4.9) (Rhodobacter sphaeroides): surE, 5'-nucleotidase SurE (A3PIZ9; by sequence model)
- Cereibacter sphaeroides (strain KD131 / KCTC 12085) (Rhodobacter sphaeroides): surE, 5'-nucleotidase SurE (B9KQZ2; by sequence model)
- Chelativorans sp. (strain BNC1): surE, 5'-nucleotidase SurE (Q11HC9; by sequence model)
- Chlamydia abortus (strain DSM 27085 / S26/3) (Chlamydophila abortus): surE, 5'-nucleotidase SurE (Q5L5X3; by sequence model)
- Chlamydia caviae (strain ATCC VR-813 / DSM 19441 / 03DC25 / GPIC) (Chlamydophila caviae): surE1, 5'-nucleotidase SurE 1 (Q823A6; by sequence model); surE2, 5'-nucleotidase SurE 2 (Q823A7; by sequence model)
- Chlamydia felis (strain Fe/C-56) (Chlamydophila felis): surE, 5'-nucleotidase SurE (Q254M8; by sequence model)
- Chlamydia muridarum (strain MoPn / Nigg): surE, 5'-nucleotidase SurE (Q9PKH4; by sequence model)
- Chlamydia pneumoniae (Chlamydophila pneumoniae): surE, 5'-nucleotidase SurE (Q9Z8S6; by sequence model)
- Chlamydia trachomatis serovar A (strain ATCC VR-571B / DSM 19440 / HAR-13): surE, 5'-nucleotidase SurE (Q3KME4; by sequence model)
- Chlamydia trachomatis serovar D (strain ATCC VR-885 / DSM 19411 / UW-3/Cx): surE, 5'-nucleotidase SurE (O84220; by sequence model)
- Chlamydia trachomatis serovar L2 (strain ATCC VR-902B / DSM 19102 / 434/Bu): surE, 5'-nucleotidase SurE (B0B9W8; by sequence model)
- Chlamydia trachomatis serovar L2b (strain UCH-1/proctitis): surE, 5'-nucleotidase SurE (B0BBJ8; by sequence model)
- Chlorobaculum tepidum (strain ATCC 49652 / DSM 12025 / NBRC 103806 / TLS) (Chlorobium tepidum): surE, 5'-nucleotidase SurE (Q8KC69; by sequence model)
- Chlorobium chlorochromatii (strain CaD3): surE, 5'-nucleotidase SurE (Q3ATV8; by sequence model)
- Chlorobium limicola (strain DSM 245 / NBRC 103803 / 6330): surE, 5'-nucleotidase SurE (B3EFW1; by sequence model)
- Chlorobium luteolum (strain DSM 273 / BCRC 81028 / 2530) (Pelodictyon luteolum): surE, 5'-nucleotidase SurE (Q3B5Y2; by sequence model)
- Chlorobium phaeobacteroides (strain DSM 266 / SMG 266 / 2430): surE, 5'-nucleotidase SurE (A1BI19; by sequence model)
- Chlorobium phaeovibrioides (strain DSM 265 / 1930) (Prosthecochloris vibrioformis (strain DSM 265)): surE, 5'-nucleotidase SurE (A4SD83; by sequence model)
- Chloroflexus aggregans (strain MD-66 / DSM 9485): surE, 5'-nucleotidase SurE (B8G513; by sequence model)
- Christiangramia forsetii (strain DSM 17595 / CGMCC 1.15422 / KT0803) (Gramella forsetii): surE, 5'-nucleotidase SurE (A0M5L6; by sequence model)
- Chromobacterium violaceum (strain ATCC 12472 / DSM 30191 / JCM 1249 / CCUG 213 / NBRC 12614 / NCIMB 9131 / NCTC 9757 / MK): surE, 5'-nucleotidase SurE (Q7NRV1; by sequence model)
- Chromohalobacter israelensis (strain ATCC BAA-138 / DSM 3043 / CIP 106854 / NCIMB 13768 / 1H11) (Chromohalobacter salexigens): surE, 5'-nucleotidase SurE (Q1QU76; by sequence model)
- Citrifermentans bemidjiense (strain ATCC BAA-1014 / DSM 16622 / JCM 12645 / Bem) (Geobacter bemidjiensis): surE, 5'-nucleotidase SurE (B5EHF5; by sequence model)
- Citrobacter koseri (strain ATCC BAA-895 / CDC 4225-83 / SGSC4696): surE, 5'/3'-nucleotidase SurE (A8ANV8; by sequence model)
- Clostridium beijerinckii (strain ATCC 51743 / NCIMB 8052) (Clostridium acetobutylicum): surE, 5'-nucleotidase SurE (A6LS61; by sequence model)
- Clostridium botulinum (strain 657 / Type Ba4): surE, 5'-nucleotidase SurE (C3KZ52; by sequence model)
- Clostridium botulinum (strain ATCC 19397 / Type A): surE, 5'-nucleotidase SurE (A7FQP3; by sequence model)
- Clostridium botulinum (strain Alaska E43 / Type E3): surE, 5'-nucleotidase SurE (B2UXL6; by sequence model)
- Clostridium botulinum (strain Eklund 17B / Type B): surE, 5'-nucleotidase SurE (B2TPM3; by sequence model)
- Clostridium botulinum (strain Hall / ATCC 3502 / NCTC 13319 / Type A): surE, 5'-nucleotidase SurE (A5HYC6; by sequence model)
- Clostridium botulinum (strain Kyoto / Type A2): surE, 5'-nucleotidase SurE (C1FQW9; by sequence model)
- Clostridium botulinum (strain Langeland / NCTC 10281 / Type F): surE, 5'-nucleotidase SurE (A7G9Y6; by sequence model)
- Clostridium botulinum (strain Loch Maree / Type A3): surE, 5'-nucleotidase SurE (B1KTK1; by sequence model)
- Clostridium botulinum (strain Okra / Type B1): surE, 5'-nucleotidase SurE (B1IDC2; by sequence model)
- Clostridium kluyveri (strain ATCC 8527 / DSM 555 / NBRC 12016 / NCIMB 10680 / K1): surE, 5'-nucleotidase SurE (A5N6V8; by sequence model)
- Clostridium kluyveri (strain NBRC 12016): surE, 5'-nucleotidase SurE (B9E0C7; by sequence model)
- Clostridium tetani (strain Massachusetts / E88): surE, 5'-nucleotidase SurE (Q899M5; by sequence model)
- Colwellia psychrerythraea (strain 34H / ATCC BAA-681) (Vibrio psychroerythus): surE, 5'-nucleotidase SurE (Q487E6; by sequence model)
- Coxiella burnetii (strain CbuG_Q212) (Coxiella burnetii (strain Q212)): surE, 5'-nucleotidase SurE (B6J3X6; by sequence model)
- Coxiella burnetii (strain CbuK_Q154) (Coxiella burnetii (strain Q154)): surE, 5'-nucleotidase SurE (B6J4X6; by sequence model)
- Coxiella burnetii (strain Dugway 5J108-111): surE, 5'-nucleotidase SurE (A9KDH9; by sequence model)
- Coxiella burnetii (strain RSA 331 / Henzerling II): surE, 5'-nucleotidase SurE (A9N9U7; by sequence model)
- Coxiella burnetii (strain RSA 493 / Nine Mile phase I): surE, 5'-nucleotidase SurE (Q9KI21; by sequence model)
- Crocosphaera subtropica (strain ATCC 51142 / BH68) (Cyanothece sp. (strain ATCC 51142)): surE, 5'-nucleotidase SurE (B1WXT3; by sequence model)
- Cronobacter sakazakii (strain ATCC BAA-894) (Enterobacter sakazakii): surE, 5'/3'-nucleotidase SurE (A7MJ60; by sequence model)
- Crotalus adamanteus (Eastern diamondback rattlesnake): Snake venom 5'-nucleotidase (F8S0Z7; by similarity)
- Cupriavidus necator (strain ATCC 17699 / DSM 428 / KCTC 22496 / NCIMB 10442 / H16 / Stanier 337) (Ralstonia eutropha): surE, 5'-nucleotidase SurE (Q0K950; by sequence model)
- Cupriavidus pinatubonensis (strain JMP 134 / LMG 1197) (Cupriavidus necator (strain JMP 134)): surE, 5'-nucleotidase SurE (Q46ZH1; by sequence model)
- Cupriavidus taiwanensis (strain DSM 17343 / BCRC 17206 / CCUG 44338 / CIP 107171 / LMG 19424 / R1) (Ralstonia taiwanensis (strain LMG 19424)): surE, 5'-nucleotidase SurE (B3R1L4; by sequence model)
- Cyanothece sp. (strain PCC 7425 / ATCC 29141): surE, 5'-nucleotidase SurE (B8HSQ9; by sequence model)
- Cytophaga hutchinsonii (strain ATCC 33406 / DSM 1761 / CIP 103989 / NBRC 15051 / NCIMB 9469 / D465): surE, 5'-nucleotidase SurE (Q11WK5; by sequence model)
- Danio rerio (Zebrafish) (Brachydanio rerio): nt5c3, Cytosolic 5'-nucleotidase 3 (Q7SYN4; by similarity)
- Dechloromonas aromatica (strain RCB): surE, 5'-nucleotidase SurE (Q47D24; by sequence model)
- Dehalococcoides mccartyi (strain ATCC BAA-2100 / JCM 16839 / KCTC 5957 / BAV1): surE, 5'-nucleotidase SurE (A5FR64; by sequence model)
- Dehalococcoides mccartyi (strain ATCC BAA-2266 / KCTC 15142 / 195) (Dehalococcoides ethenogenes (strain 195)): surE, 5'-nucleotidase SurE (Q3Z8C0; by sequence model)
- Dehalococcoides mccartyi (strain CBDB1): surE, 5'-nucleotidase SurE (Q3ZXG5; by sequence model)
- Deinococcus geothermalis (strain DSM 11300 / CIP 105573 / AG-3a): surE, 5'-nucleotidase SurE (Q1J2E1; by sequence model)
- Deinococcus radiodurans (strain ATCC 13939 / DSM 20539 / JCM 16871 / CCUG 27074 / LMG 4051 / NBRC 15346 / NCIMB 9279 / VKM B-1422 / R1): surE, 5'-nucleotidase SurE (Q9RRT8; by sequence model)
- Desulfatibacillum aliphaticivorans: surE, 5'-nucleotidase SurE (B8FC91; by sequence model)
- Desulfitobacterium hafniense (strain DSM 10664 / DCB-2): surE, 5'-nucleotidase SurE (B8FYS8; by sequence model)
- Desulfitobacterium hafniense (strain Y51): surE, 5'-nucleotidase SurE (Q24WI0; by sequence model)
- Desulforamulus reducens (strain ATCC BAA-1160 / DSM 100696 / MI-1) (Desulfotomaculum reducens): surE, 5'-nucleotidase SurE (A4J5D2; by sequence model)
- Desulforudis audaxviator (strain MP104C): surE, 5'-nucleotidase SurE (B1I3V7; by sequence model)
- Desulfosudis oleivorans (strain DSM 6200 / JCM 39069 / Hxd3) (Desulfococcus oleovorans): surE, 5'-nucleotidase SurE (A8ZXL1; by sequence model)
- Desulfovibrio desulfuricans (strain ATCC 27774 / DSM 6949 / MB): surE, 5'-nucleotidase SurE (B8J2G2; by sequence model)
- Dichelobacter nodosus (strain VCS1703A): surE, 5'-nucleotidase SurE (A5EY39; by sequence model)
- Dictyostelium discoideum (Social amoeba): nt5c2, Cytosolic purine 5'-nucleotidase (Q54XC1; physiological direction left-to-right; by similarity)
- Dinoroseobacter shibae (strain DSM 16493 / NCIMB 14021 / DFL 12): surE, 5'-nucleotidase SurE (A8LQK5; by sequence model)
- Diplobatis ommata (Ocellated electric ray) (Discopyge ommata): 5'-nucleotidase (P29240)
- Ectopseudomonas mendocina (strain ymp) (Pseudomonas mendocina): surE, 5'-nucleotidase SurE (A4XWR2; by sequence model)
- Edwardsiella ictaluri (strain 93-146): surE, 5'/3'-nucleotidase SurE (C5BGI8; by sequence model)
- Ehrlichia canis (strain Jake): surE, 5'-nucleotidase SurE (Q3YSH3; by sequence model)
- Ehrlichia chaffeensis (strain ATCC CRL-10679 / Arkansas): surE, 5'-nucleotidase SurE (Q2GG44; by sequence model)
- Ehrlichia ruminantium (strain Gardel): surE, 5'-nucleotidase SurE (Q5FHG1; by sequence model)
- Ehrlichia ruminantium (strain Welgevonden): surE, 5'-nucleotidase SurE (Q5HBM5; by sequence model)
- Enterobacter sp. (strain 638): surE, 5'/3'-nucleotidase SurE (A4WDU9; by sequence model)
- Erwinia tasmaniensis (strain DSM 17950 / CFBP 7177 / CIP 109463 / NCPPB 4357 / Et1/99): surE, 5'/3'-nucleotidase SurE (B2VG26; by sequence model)
- Erythrobacter litoralis (strain HTCC2594): surE, 5'-nucleotidase SurE (Q2NDM8; by sequence model)
- Escherichia coli (strain 55989 / EAEC): surE, 5'/3'-nucleotidase SurE (B7LEG2; by sequence model)
- Escherichia coli (strain ATCC 8739 / DSM 1576 / NBRC 3972 / NCIMB 8545 / WDCM 00012 / Crooks): surE, 5'/3'-nucleotidase SurE (B1IUT5; by sequence model)
- Escherichia coli (strain K12 / DH10B): surE, 5'/3'-nucleotidase SurE (B1XCS0; by sequence model)
- Escherichia coli (strain K12 / MC4100 / BW2952): surE, 5'/3'-nucleotidase SurE (C4ZZP8; by sequence model)
- Escherichia coli (strain SE11): surE, 5'/3'-nucleotidase SurE (B6I6D4; by sequence model)
- Escherichia coli (strain UTI89 / UPEC): surE, 5'/3'-nucleotidase SurE (Q1R7U7; by sequence model)
- Escherichia coli O127:H6 (strain E2348/69 / EPEC): surE, 5'/3'-nucleotidase SurE (B7UHG3; by sequence model)
- Escherichia coli O139:H28 (strain E24377A / ETEC): surE, 5'/3'-nucleotidase SurE (A7ZQI8; by sequence model)
- Escherichia coli O157:H7: surE, 5'/3'-nucleotidase SurE (P0A842; by sequence model); yjjG, Pyrimidine 5'-nucleotidase YjjG (P0A8Y2; by similarity); nagD, Ribonucleotide monophosphatase NagD (P0AF25)
- Escherichia coli O157:H7 (strain EC4115 / EHEC): surE, 5'/3'-nucleotidase SurE (B5Z3A6; by sequence model)
- Escherichia coli O17:K52:H18 (strain UMN026 / ExPEC): surE, 5'/3'-nucleotidase SurE (B7N6X4; by sequence model)
- Escherichia coli O1:K1 / APEC: surE, 5'/3'-nucleotidase SurE (A1AET8; by sequence model)
- Escherichia coli O45:K1 (strain S88 / ExPEC): surE, 5'/3'-nucleotidase SurE (B7MKL8; by sequence model)
- Escherichia coli O6:H1 (strain CFT073 / ATCC 700928 / UPEC): surE, 5'/3'-nucleotidase SurE (P0A841; by sequence model)
- Escherichia coli O6:K15:H31 (strain 536 / UPEC): surE, 5'/3'-nucleotidase SurE (Q0TEB4; by sequence model)
- Escherichia coli O7:K1 (strain IAI39 / ExPEC): surE, 5'/3'-nucleotidase SurE (B7NT88; by sequence model)
- Escherichia coli O8 (strain IAI1): surE, 5'/3'-nucleotidase SurE (B7LXF6; by sequence model)
- Escherichia coli O81 (strain ED1a): surE, 5'/3'-nucleotidase SurE (B7MZ45; by sequence model)
- Escherichia coli O9:H4 (strain HS): surE, 5'/3'-nucleotidase SurE (A8A3M3; by sequence model)
- Escherichia fergusonii (strain ATCC 35469 / DSM 13698 / CCUG 18766 / IAM 14443 / JCM 21226 / LMG 7866 / NBRC 102419 / NCTC 12128 / CDC 0568-73): surE, 5'/3'-nucleotidase SurE (B7LWJ1; by sequence model)
- Fervidobacterium nodosum (strain ATCC 35602 / DSM 5306 / Rt17-B1): surE, 5'-nucleotidase SurE (A7HLM0; by sequence model)
- Flavobacterium johnsoniae (strain ATCC 17061 / DSM 2064 / JCM 8514 / BCRC 14874 / CCUG 350202 / NBRC 14942 / NCIMB 11054 / UW101) (Cytophaga johnsonae): surE, 5'-nucleotidase SurE (A5FK02; by sequence model)
- Flavobacterium psychrophilum (strain ATCC 49511 / DSM 21280 / CIP 103535 / JIP02/86): surE, 5'-nucleotidase SurE (A6H213; by sequence model)
- Gemmatimonas aurantiaca (strain DSM 14586 / JCM 11422 / NBRC 100505 / T-27): surE, 5'-nucleotidase SurE (C1A8T7; by sequence model)
- Geobacter metallireducens (strain ATCC 53774 / DSM 7210 / GS-15): surE, 5'-nucleotidase SurE (Q39VS1; by sequence model)
- Geobacter sp. (strain M21): surE, 5'-nucleotidase SurE (C6E582; by sequence model)
- Geobacter sulfurreducens (strain ATCC 51573 / DSM 12127 / PCA): surE, 5'-nucleotidase SurE (Q74CZ6; by sequence model)
- Geotalea daltonii (strain DSM 22248 / JCM 15807 / FRC-32) (Geobacter daltonii): surE, 5'-nucleotidase SurE (B9M4Z4; by sequence model)
- Geotalea uraniireducens (strain Rf4) (Geobacter uraniireducens): surE, 5'-nucleotidase SurE (A5G4S8; by sequence model)
- Gillisella ampelina (strain ATCC BAA-846 / DSM 112012 / S4) (Agrobacterium vitis): surE, 5'-nucleotidase SurE (B9JXD7; by sequence model)
- Gloeobacter violaceus (strain ATCC 29082 / PCC 7421): surE, 5'-nucleotidase SurE (Q7NNG7; by sequence model)
- Gloeothece citriformis (strain PCC 7424) (Cyanothece sp. (strain PCC 7424)): surE, 5'-nucleotidase SurE (B7KB74; by sequence model)
- Gloydius brevicauda (Korean slamosa snake) (Agkistrodon halys brevicaudus): Snake venom 5'-nucleotidase (B6EWW8; by similarity)
- Haemophilus ducreyi (strain 35000HP / ATCC 700724): surE, 5'-nucleotidase SurE (Q7VN28; by sequence model)
- Haemophilus influenzae (strain 86-028NP): surE, 5'-nucleotidase SurE (Q4QML8; by sequence model)
- Haemophilus influenzae (strain ATCC 51907 / DSM 11121 / KW20 / Rd): HI_0206, NAD 5'-nucleotidase (P44569); surE, 5'-nucleotidase SurE (P45681; by sequence model)
- Haemophilus influenzae (strain PittEE): surE, 5'-nucleotidase SurE (A5UE24; by sequence model)
- Haemophilus influenzae (strain PittGG): surE, 5'-nucleotidase SurE (A5UHI7; by sequence model)
- Hahella chejuensis (strain KCTC 2396): surE, 5'-nucleotidase SurE (Q2SKW4; by sequence model)
- Haloarcula marismortui (strain ATCC 43049 / DSM 3752 / JCM 8966 / VKM B-1809) (Halobacterium marismortui): surE, 5'-nucleotidase SurE (Q5V4L7; by sequence model)
- Halobacterium salinarum (strain ATCC 29341 / DSM 671 / R1): surE, 5'-nucleotidase SurE (B0R567; by sequence model)
- Halobacterium salinarum (strain ATCC 700922 / JCM 11081 / NRC-1) (Halobacterium halobium): surE, 5'-nucleotidase SurE (Q9HQB2; by sequence model)
- Haloquadratum walsbyi (strain DSM 16790 / HBSQ001): surE, 5'-nucleotidase SurE (Q18F17; by sequence model)
- Halorhodospira halophila (strain DSM 244 / SL1) (Ectothiorhodospira halophila (strain DSM 244 / SL1)): surE, 5'-nucleotidase SurE (A1WWY6; by sequence model)
- Halothermothrix orenii (strain H 168 / OCM 544 / DSM 9562): surE, 5'-nucleotidase SurE (B8CWH0; by sequence model)
- Helicobacter acinonychis (strain Sheeba): surE, 5'-nucleotidase SurE (Q17WX7; by sequence model)
- Helicobacter hepaticus (strain ATCC 51449 / 3B1): surE, 5'-nucleotidase SurE (Q7VJA8; by sequence model)
- Helicobacter pylori (strain ATCC 700392 / 26695) (Campylobacter pylori): surE, 5'-nucleotidase SurE (O25584; by sequence model)
- Helicobacter pylori (strain DSM 105292 / G27): surE, 5'-nucleotidase SurE (B5Z7T4; by sequence model)
- Helicobacter pylori (strain HPAG1): surE, 5'-nucleotidase SurE (Q1CSU4; by sequence model)
- Helicobacter pylori (strain J99 / ATCC 700824) (Campylobacter pylori J99): surE, 5'-nucleotidase SurE (Q9ZKS0; by sequence model)
- Helicobacter pylori (strain P12): surE, 5'-nucleotidase SurE (B6JMF1; by sequence model)
- Helicobacter pylori (strain Shi470): surE, 5'-nucleotidase SurE (B2UU78; by sequence model)
- Heliobacterium modesticaldum (strain ATCC 51547 / Ice1): surE, 5'-nucleotidase SurE (B0TAY4; by sequence model)
- Herminiimonas arsenicoxydans: surE, 5'-nucleotidase SurE (A4G4J2; by sequence model)
- Herpetosiphon aurantiacus (strain ATCC 23779 / DSM 785 / 114-95): surE, 5'-nucleotidase SurE (A9B1D4; by sequence model)
- Histophilus somni (Haemophilus somnus): surE, 5'-nucleotidase SurE (P36686)
- Histophilus somni (strain 129Pt) (Haemophilus somnus): surE, 5'-nucleotidase SurE (Q0I5H7; by sequence model)
- Histophilus somni (strain 2336) (Haemophilus somnus): surE, 5'-nucleotidase SurE (B0URR1; by sequence model)
- Hydrogenovibrio crunogenus (strain DSM 25203 / XCL-2) (Thiomicrospira crunogena): surE, 5'-nucleotidase SurE (Q31G71; by sequence model)
- Hyperthermus butylicus (strain DSM 5456 / JCM 9403 / PLM1-5): surE, 5'-nucleotidase SurE (A2BLQ8; by sequence model)
- Hyphomonas neptunium (strain ATCC 15444): surE, 5'-nucleotidase SurE (Q0C0W3; by sequence model)
- Idiomarina loihiensis (strain ATCC BAA-735 / DSM 15497 / L2-TR): surE, 5'-nucleotidase SurE (Q5QUC6; by sequence model)
- Jannaschia sp. (strain CCS1): surE, 5'-nucleotidase SurE (Q28TH7; by sequence model)
- Janthinobacterium sp. (strain Marseille) (Minibacterium massiliensis): surE, 5'-nucleotidase SurE (A6SZY0; by sequence model)
- Klebsiella variicola (strain 342) (Klebsiella pneumoniae): surE, 5'/3'-nucleotidase SurE (B5XV37; by sequence model)
- Kosmotoga olearia (strain ATCC BAA-1733 / DSM 21960 / TBF 19.5.1): surE, 5'-nucleotidase SurE (C5CG17; by sequence model)
- Laribacter hongkongensis (strain HLHK9): surE, 5'-nucleotidase SurE (C1DBF4; by sequence model)
- Lawsonia intracellularis (strain PHE/MN1-00): surE, 5'-nucleotidase SurE (Q1MQB1; by sequence model)
- Legionella pneumophila (strain Corby): surE, 5'-nucleotidase SurE (A5IBD5; by sequence model)
- Legionella pneumophila (strain Lens): surE, 5'-nucleotidase SurE (Q5WX53; by sequence model)
- Legionella pneumophila (strain Paris): surE, 5'-nucleotidase SurE (Q5X5S5; by sequence model)
- Legionella pneumophila subsp. pneumophila (strain Philadelphia 1 / ATCC 33152 / DSM 7513): surE, 5'-nucleotidase SurE (Q9S4T3; by sequence model)
- Leptospira biflexa serovar Patoc (strain Patoc 1 / ATCC 23582 / Paris): surE, 5'-nucleotidase SurE (B0SJM4; by sequence model)
- Leptospira biflexa serovar Patoc (strain Patoc 1 / Ames): surE, 5'-nucleotidase SurE (B0SBG1; by sequence model)
- Leptospira borgpetersenii serovar Hardjo-bovis (strain JB197): surE, 5'-nucleotidase SurE (Q04Q98; by sequence model)
- Leptospira borgpetersenii serovar Hardjo-bovis (strain L550): surE, 5'-nucleotidase SurE (Q054Q4; by sequence model)
